Polypeptide chain elongation in Bacillus mycoides (strain KBAB4) (Bacillus weihenstephanensis)

Class: Protein biosynthesis

Member: Elongation factor P, gene efp (BcerKBAB4_4050), UniProt A9VGY0
  Location: Cytoplasm
  Function: Involved in peptide bond synthesis. Stimulates efficient translation and peptide-bond synthesis on native or reconstituted 70S ribosomes in vitro. Probably functions indirectly by altering the affinity of the ribosome for aminoacyl-tRNA, thus increasing their reactivity as acceptors for peptidyl transferase.
  Evidence for the pathway: by sequence model
